PITX1-AS1 (Homo sapiens): relations recorded in Comparative Toxicogenomics Database

PITX1-AS1 is affected by 17beta-estradiol [PMID 31614463]; Lactic Acid [PMID 30851411]; aflatoxin B1 [PMID 30157460]; benzo[a]pyrene [PMID 30157460]; benzo[e]pyrene [PMID 30157460]; bisphenol A [PMID 31601247]; cadmium atom [PMID 35301059]; fulvestrant [PMID 31601247]; methapyrilene [PMID 30157460]; sodium dodecyl sulfate [PMID 31734321]; urethane [PMID 28818685].